asoxime chloride
Cavia porcellus, Comparative Toxicogenomics Database, MeSH C022870

Asoxime chloride results in decreased activity of protein:
- ACHE (PMID 28993240)

Interactions in context:
- asoxime chloride inhibits the reaction [cyclohexyl methylphosphonofluoridate results in decreased activity of ACHE protein] (PMID 20433814)
- asoxime chloride inhibits the reaction [Organophosphorus Compounds results in decreased activity of ACHE protein] (PMID 20096273)
- asoxime chloride inhibits the reaction [Paraoxon results in decreased activity of ACHE protein] (PMID 20156534, 20971170)
- asoxime chloride inhibits the reaction [Sarin results in decreased activity of ACHE protein] (PMID 19778239, 20156534, 22230262)
- asoxime chloride inhibits the reaction [S-(N,N-diethylaminoethyl) isobutyl methylphosphothiolate results in decreased activity of ACHE protein] (PMID 19778239, 20433814)
- asoxime chloride inhibits the reaction [VX-agent results in decreased activity of ACHE protein] (PMID 19778239, 20433814, 29129798)

Effects on cell and tissue processes:
- asoxime chloride results in increased positive regulation of response to drug, in Tissues (PMID 29129798)
- [asoxime chloride results in increased positive regulation of response to drug] which results in increased susceptibility to Atropine, in Tissues (PMID 29129798)
